tryptophan dehydrogenase
KEGG ortholog K28781
EC: 1.4.1.19

Reactions catalysed
L-Tryptophan + NAD+ + H2O <=> Indolepyruvate + Ammonia + NADH + H+ (R00675)

Pathways
Tryptophan metabolism (map00380)
Metabolic pathways (map01100)
